Malonyl-CoA biosynthesis in Streptococcus pyogenes serotype M3 (strain ATCC BAA-595 / MGAS315)

Class: Lipid metabolism

Sub-pathway: malonyl-CoA from acetyl-CoA
Step 1 of 1: Acetyl-coenzyme A carboxylase carboxyl transferase subunit beta, gene accD (SpyM3_1518), UniProt P0CZ44, EC 2.1.3.15
  N(6)-carboxybiotinyl-L-lysyl-[protein] + acetyl-CoA = N(6)-biotinyl-L-lysyl-[protein] + malonyl-CoA [RHEA:54728]
  Cofactors: Zn(2+)
  Location: Cytoplasm
  Function: Component of the acetyl coenzyme A carboxylase (ACC) complex. Biotin carboxylase (BC) catalyzes the carboxylation of biotin on its carrier protein (BCCP) and then the CO(2) group is transferred by the transcarboxylase to acetyl-CoA to form malonyl-CoA.
  Evidence for the pathway: by sequence model
